Organophosphates
Gallus gallus, Comparative Toxicogenomics Database, MeSH D010755

Organophosphates results in decreased activity of protein:
- PNPLA6 (PMID 8779279)
